SR 1078
Mus musculus, Comparative Toxicogenomics Database, MeSH C559087

SR 1078 results in increased expression of mRNA:
- Adgre1, Atf4, Ccl2, Ddit3, Dnajb9, Edem1, Il6, Padi2, Rora, Tnf (PMID 28698385)

SR 1078 results in increased expression of protein:
- Ddit3, Hspa5, Il6, Rora, Tnf (PMID 28698385)

SR 1078 results in increased phosphorylation of protein:
- Atf4, Eif2ak3, Eif2s1, Ern1 (PMID 28698385)

SR 1078 results in increased splicing of mRNA:
- Xbp1 (PMID 28698385)

Interactions in context:
- SR 1078 inhibits the reaction [(+)-JQ1 compound inhibits the reaction [Imiquimod results in increased expression of IL17A mRNA]] (PMID 26149470)
- SR 1078 inhibits the reaction [(+)-JQ1 compound inhibits the reaction [Imiquimod results in increased secretion of IL17A protein]] (PMID 26149470)
- 4-phenylbutyric acid inhibits the reaction [SR 1078 results in increased expression of IL6 protein] (PMID 28698385)
- SR 1078 inhibits the reaction [(+)-JQ1 compound inhibits the reaction [Imiquimod results in increased activity of MPO protein]] (PMID 26149470)
- 4-phenylbutyric acid inhibits the reaction [SR 1078 results in increased expression of TNF protein] (PMID 28698385)

Effects on cell and tissue processes:
- 4-phenylbutyric acid inhibits the reaction [SR 1078 results in increased leukocyte migration involved in inflammatory response], in Adipose Tissue (PMID 28698385)
- SR 1078 results in increased leukocyte migration involved in inflammatory response, in Adipose Tissue (PMID 28698385)
